Organism: Homo sapiens

Regulation collected from pathway and interaction resources:
- Signalling regulators without a cited paper, each acts on [this gene product]: APP [EMBRACE, Fantom5, STRING, iTALK]
- hsa-miR-126* targets the mRNA of [this gene product] [miRTarBase, miRecords; PMID 18193184]
- hsa-miR-32-5p targets the mRNA of [this gene product] [miRTarBase; PMID 22521588]

Intercellular roles and location: receptor, transmembrane, transporter

Target: SLC45A3
Identifier: Q96JT2
Protein name: Solute carrier family 45 member 3